MNXR182932: ATP:1-phosphatidyl-1D-myo-inositol 3-phosphotransferase

Reaction: H(+) (MNXM1) + ADP (MNXM40333) + 1-Phosphatidyl-1D-myo-inositol 3-phosphate (MNXM726045) = ATP (MNXM3) + Phosphatidylinositol (MNXM730331)
Mass and charge balanced.

The same reaction in each source database:
- ModelSEED rxn39392 (ATP:1-phosphatidyl-1D-myo-inositol 3-phosphotransferase): ATP + Phosphatidylinositol = ADP + H+ + 1-Phosphatidyl-1D-myo-inositol 3-phosphate
